A drug

Properties:
- Formula: C6466H10018N1734O2026S44
- Exact mass: 145782.1896
- Mol weight: 145872.07
- Type: Monoclonal antibody

Efficacy:
- Dementia therapeutic agent

Targets:
- Amyloid beta

The drug described above: Bapineuzumab (USAN/INN)
KEGG drug D08867

Comment:
- Treatment of Alzheimer's disease

Cross-references:
- CAS: 648895-38-9
- PubChem: 96025550
